# DPM3 deficiency in N-glycan precursor biosynthesis
KEGG network element N00670, Homo sapiens
Type: Variant

## Definition
Glc-6P -- GPI >> MPI >> PMM1/2 >> GMPP >> DPM3*

## Steps
1. Glc-6P (alpha-D-Glucose 6-phosphate) is processed by GPI, then MPI, then PMM1/2 (PMM1, PMM2), then GMPP (GMPPB, GMPPA).
2. The mutant DPM3* fails to act on the product of GMPP.

## Variants
54344v1  DPM3 deficiency

## Metabolites
alpha-D-Glucose 6-phosphate (C00668)

## Genes
GPI; glucose-6-phosphate isomerase (GeneID 2821)
MPI; mannose phosphate isomerase (GeneID 4351)
PMM1; phosphomannomutase 1 (GeneID 5372)
PMM2; phosphomannomutase 2 (GeneID 5373)
GMPPB; GDP-mannose pyrophosphorylase B (GeneID 29925)
GMPPA; GDP-mannose pyrophosphorylase A (GeneID 29926)
DPM3; dolichyl-phosphate mannosyltransferase subunit 3 (GeneID 54344)

## Network maps
N-Glycan biosynthesis (nt06015)

## Pathways
N-Glycan biosynthesis (hsa00510)
Amino sugar and nucleotide sugar metabolism (hsa00520)

## Diseases
Congenital disorders of glycosylation type I (H00118)

## References
Lefeber DJ et al. Deficiency of Dol-P-Man synthase subunit DPM3 bridges the congenital disorders of glycosylation with the dystroglycanopathies. Am J Hum Genet 85:76-86 (2009) doi:10.1016/j.ajhg.2009.06.006
